MNXR197254: Phenylpyruvate keto-enol-isomerase

Reaction: enol-Phenylpyruvate = 3-phenylpyruvate
Mass and charge balanced.
EC numbers: 5.3.2.1 (phenylpyruvate tautomerase)

The same reaction in each source database:
- ModelSEED rxn01004 (Phenylpyruvate keto-enol-isomerase; R01378; phenylpyruvate keto-enol-isomerase; phenylpyruvate tautomerase; phenylpyruvic keto-enol isomerase): Phenylpyruvate = enol-Phenylpyruvate
